Ragulator complex in SEGAs
The coding and non-coding transcriptional landscape of subependymal giant cell astrocytomas. Anika Bongaarts, et al. Brain. 2020 Jan;143(1):131-149. PMC6935755, F2

The Ragulator complex in SEGAs. (A) Schematic overview showing the Ragulator complex dependent mTORC1/MAPK signalling. Crystal structure of the Ragulator complex revealed that LAMTOR1 holds together the LAMTOR2/3 and LAMTOR4/5 heterodimers and anchors the complex to the late endosomes/lysosomes (). In the presence of amino acids and growth factors, the Ragulator complex can promote Rag GTPase- dependent mTORC1 activation and MEK1 dependent ERK activation via direct interaction of RagA-D and MEK1 with LAMTOR2/3 heterodimer (; ). Furthermore, the Ragulator complex interacts with vacuolar H+-ATPase and neutral amino acid transporter SLC38A9 and thereby can promote mTORC1 activation in the presence of amino acids (; ). Rapamycin inhibits mTORC1, whereas U0126 inhibits the MEK1 dependent ERK activation. (B–F) RT-qPCR of LAMTOR1 (B), LAMTOR2 (C), LAMTOR3 (D), LAMTOR4 (E) and LAMTOR5 (F) in SEGA (n = 19) compared to control tissue (n = 8), which together can form the Ragulator complex. Data are expressed relative to the expression observed in control tissue. *P < 0.05, **P < 0.01, ***P < 0.001, Mann-Whitney U-test. (G) A String functional protein association network of the Ragulator complex (LAMTOR1–LAMTOR5) interactions identified by StringApp for Cytoscape. High confidence interactions were selected (0.7), identifying interactions with proteins related to the MAPK/ERK and mTORC1 pathway. The outer circle indicates overexpression (red) or under-expression (blue) on RNA level based on the RNA-Seq data. The inner circle indicates to which enriched pathways each protein-interactor belongs to.

Possible Homo sapiens genes, matched automatically to the figure's text: LAMTOR1, LAMTOR2, IRS1, LAMTOR3, LAMTOR4, TSC2, TSC1, SLC38A9, RHEB, LAMTOR5, RPS6KB1, MAP2K2, WDR83, BRAF, RRAGC, RRAGA, EIF4EBP1, ARAF, YWHAB, RAF1, EIF4E, AKT1S1, ATP6V1B1, ATP6V1C1, ATP6V1C2, MLST8, RB1CC1, ATG13, ATP6V1D, ATP6V1G3, PRKAG1, ATP6V1A, ULK1, ATP6V1B2, PRKAB2, ATP6V1E2, ATP6V1F, PRKAG2, ATP6V1H, PRKAA1, CASP9, ATP6V1E1, PRKAG3, ATP6V1G1, BIRC5, PRKAB1
